Caption: A, hexosamine biosynthetic pathway. Upon entry into the cell, glucose is phosphorylated, most of which is destined for glycolysis or glycogen storage. A small percentage of F-6-P can be diverted to the HBP, culminating in the formation of the monosaccharide, UDP-GlcNAc. Although UDP-GlcNAc pools are drawn upon by several other cellular processes, this sugar serves as the donor for the O-GlcNAc post-translational modification. B, intracellular localization of the enzymes responsible for adding (OGT) and removing (O-GlcNAcase) the O-GlcNAc post-translational modification from proteins. Both enzymes are located throughout the cytoplasm and nucleus. These enzymes are not generally associated with the endoplasmic reticulum (ER)-Golgi complex. Some evidence indicates a potential mitochondrial isoform of OGT. Such varied distribution yields numerous proteins that are O-GlcNAc-modified, including transcription factors.
Paper: New Insights into Metabolic Signaling and Cell Survival: The Role of β-O-Linkage of N-Acetylglucosamine. Gladys A. Ngoh, et al. J Pharmacol Exp Ther. 2008 Dec;327(3):602-609. PMC6545568, F1
Pathway figure: A, hexosamine biosynthetic pathway
